MIR1252 (Homo sapiens): relations recorded in Comparative Toxicogenomics Database

MIR1252 is affected by arsenite(3-) [PMID 22728250]; benzo[a]pyrene [PMID 27901495]; chromium(6+) [PMID 35101437].